Pathway figure: New Insights of SF1 Neurons in Hypothalamic Regulation of Obesity and Diabetes
Paper: New Insights of SF1 Neurons in Hypothalamic Regulation of Obesity and Diabetes. Anna Fosch, et al. Int J Mol Sci. 2021 Jun;22(12):6186. PMC8229730, F2
Possible Homo sapiens genes, matched automatically to the figure's text: STAT3, SOCS3, SF1, LEPR, FOXO1
Possible Mus musculus genes, matched automatically to the figure's text: Stat3, Socs3, Sf1, Lepr, Foxo1

Caption: Leptin and insulin signaling in SF1 neurons. Leptin binds LEPR to regulate body weight gain, energy expenditure, and insulin sensitivity in the VMH via STAT3 phosphorylation which is translocated into the nucleus and induces the expression of genes such as SOCS3, a negative regulator of LEPR. Leptin also stimulates a PI3K-dependent pathway, particularly involving subunits p110α, which contributes to energy expenditure regulation, and p110β, which contributes to both brown fat thermogenesis and glucose metabolism regulation in SF1 neurons. The Gsα subunit of G protein-coupled receptors (GPCR) of hormones and the protein-tyrosine phosphatase 1B (PTP1B) negatively regulates leptin action. The activation of this leptin signaling pathway triggers protection against obesity and diabetes under a high-fat diet (HFD) feeding. According to insulin signaling in SF1 neurons, exposure to HFD drives hyperinsulinemia, insulin binds insulin receptor (IR), which in turn activates PI3K that indirectly phosphorylates FOXO1 to induce transcription factors and promote obesity and glucose metabolism disruption.
